# Tuvirumab (USAN/INN)
KEGG drug D06259

## Properties
- Type: Monoclonal antibody

## Efficacy
- Antiviral, Surface antigen inhibitor

## Targets
- HBV surface antigen

## Pathways of the targets
- Viral genome structure (ko03230)
- Hepatitis B (ko05161)

## Classification
- Antimicrobials > Antivirals > Entry, fusion or uncoating inhibitor > Hepatitis virus antigen

## Cross-references
- CAS: 138660-97-6
- PubChem: 47207917
